Organism: Drosophila melanogaster

Components:
- SMC2 (UniProt Q7KK96)
- Cap-H2 (UniProt Q8INL2)
- glu (UniProt Q9V3A7)
- Cap-D3 (UniProt Q9VMQ4)

Evidence: biological system reconstruction evidence based on inference from background scientific knowledge used in manual assertion (ECO:0005547)
References: PMID 34669718, PMID 14532007, PMID 22855829

Complex: Condensin II complex
Complex Portal accession: CPX-2814

Involved in chromosome condensation and segregation, both in meiosis and mitosis. Assembles in alternating pattern with Condensin I (CPX-2813) complex along metaphase chromosomes with fully resolved sister chromatids. Also affects nuclear architecture and chromosome stability during interphase. Defects in Condensin complexes lead to anaphase bridges and apoptosis. In meiosis, only stably associates with chromosomes after anaphase I.

Properties: The structural subunits SMC2 and glu are common to both Condensin complexes and interact with the chromosomes. They are long proteins containing a flexible hinge in their center that allows their N- and C- termini to interact and form a head domain. The hinge domains of both subunits interact constitutionally while the head domains interact in an ATP-dependent manner. The regulatory subunits are specific to Condensin I and II and bind the SMC subunits at their head domains. Most species have 3 Condensin II regulatory subunits however, in Drosophila, an obvious Cap-G2 gene cannot be identified although sequence conservation within the predicted Cap-G2-binding region of Drosophila Cap-H2 raises the possibility that a highly diverged Drosophila Cap-G2 might exist.

Gene Ontology: ATP binding (GO:0005524); ATP hydrolysis activity (GO:0016887); positive regulation of chromosome segregation (GO:0051984); positive regulation of chromosome separation (GO:1905820); positive regulation of chromosome condensation (GO:1905821); condensed nuclear chromosome (GO:0000794); condensin complex (GO:0000796)